Category: cell junction
Organism: Homo sapiens
Source: HumanCellMap, localization

Members (588):
1. ABCC1, ABCC5, ABI1, ABI2, ABL2, ABLIM1, ABR, ACTC1, ACTN4, ACTR2, ADAM22, ADAM9, ADCY3, ADCY6, ADD1, ADD2, ADD3, ADGRL1, ADGRL2, ADIPOR1, AFDN, AGFG1, AHCYL1, AHCYL2, AKAP12, AKAP5, AKT2, ALCAM, AMER1, AMIGO2, AMOT, AMOTL1, ANK2, ANK3, ANKRD26, ANKRD50, ANKS1A, ANLN, ANTXR2, APC, APLP2, ARAF, ARAP2, ARC, ARHGAP11A, ARHGAP18, ARHGAP21, ARHGAP29, ARHGAP32, ARHGAP35
2. ARHGAP39, ARHGAP5, ARHGDIA, ARHGEF1, ARHGEF10, ARHGEF11, ARHGEF12, ARHGEF16, ARHGEF18, ARHGEF2, ARHGEF26, ARHGEF6, ARHGEF7, ARVCF, ASAP1, ASXL2, ATP11A, ATP1A1, ATP2B1, ATP2B4, ATP6V1B1, ATP7A, ATP8B2, AURKA, AXIN1, BAIAP2, BAIAP2L1, BASP1, BCAR1, BCAR3, BCL9, BCR, BRAF, BRSK2, BSG, C1orf21, C1orf226, C2CD4C, C2CD5, CACHD1, CADM1, CALD1, CAND1, CAP1, CARMIL1, CASK, CASKIN2, CAV1, CBARP, CC2D1A
3. CCDC186, CCDC22, CCDC8, CCDC85C, CCDC88A, CCDC88C, CCNY, CCSER1, CD2AP, CD44, CD99, CD99L2, CDC42BPA, CDC42BPB, CDC42EP1, CDC42EP4, CDCA3, CDH2, CDK14, CDK16, CDK17, CEP89, CIBAR1, CIT, CLDN1, CNN2, CNN3, CNNM2, CNNM3, CNNM4, CNP, COG7, CPNE3, CPNE8, CRK, CS, CSK, CSNK1G2, CSNK1G3, CSPG4, CTNNA1, CTNNA2, CTNNAL1, CTNNB1, CTNND1, CTTN, CXADR, CYFIP1, CYFIP2, DAB2IP
4. DAG1, DBN1, DCBLD1, DCUN1D3, DENND2C, DEPDC1, DEPDC1B, DGKD, DGKH, DIAPH1, DIAPH3, DIP2B, DLG1, DLG3, DLG5, DLGAP4, DMD, DOCK1, DOCK11, DOCK5, DOCK7, DOCK9, DSC2, DSC3, DSG2, DST, DTNA, DTNB, DVL1, DZIP1, ECT2, EEF2K, EEPD1, EFHD1, EFNB1, EFNB2, EFNB3, EFR3A, EFR3B, EGFR, EHBP1, ELMOD3, ENAH, EPB41, EPB41L1, EPB41L2, EPB41L3, EPB41L4A, EPB41L4B, EPB41L5
5. EPHA2, EPHA3, EPHA4, EPHA7, EPHB2, EPHB4, EPRS1, EPS8, ERBB2, ERBB4, ERBIN, ERICH5, EVL, F11R, FAM110B, FAM171A1, FAM171A2, FAM171B, FAM234A, FAM83B, FARP1, FARP2, FBXO17, FERMT2, FGD4, FGD6, FGR, FHOD1, FLOT2, FLRT3, FLVCR1, FMN2, FRMD4B, FRMPD4, FRS2, FSD1, FTSJ1, GAB1, GIT1, GIT2, GJC1, GNA11, GNA13, GPHN, GPRIN1, GPRIN3, GRIP1, HLA-A, HS1BP3, HYCC1
6. IFNGR1, IGF1R, IGSF3, ILDR2, INSR, IQGAP1, IQSEC2, IRS4, ITCH, ITGA1, ITGA2, ITGA4, ITGA6, ITGB1, ITM2B, JAG1, JAM3, JCAD, JMY, JUP, KANK2, KCNB2, KIAA0040, KIAA1217, KIDINS220, KIF26B, KIRREL1, KRIT1, LATS2, LCK, LCP1, LIMA1, LLGL1, LLGL2, LPP, LRRC1, LRRC4B, LRRC57, LSR, LYN, LZTR1, LZTS1, LZTS2, LZTS3, MACF1, MAGI1, MAGI3, MAP3K21, MAP4K3, MAP4K4
7. MAP4K5, MAPKAP1, MARCKS, MARCKSL1, MARK1, MARK2, MARK3, MARVELD2, MCAM, MET, MFAP3L, MICAL3, MINK1, MOB1B, MPDZ, MPP1, MPP7, MPRIP, MPZL1, MSN, MTMR1, MTMR10, MTMR12, MTOR, MYO1B, MYO1C, MYO1D, MYO1E, MYO6, MYO9A, MYO9B, NCAM1, NCKAP1, NDRG1, NDRG3, NECTIN2, NEO1, NEXN, NF1, NF2, NHERF2, NHS, NHSL1, NHSL3, NIBAN1, NIBAN2, NOS1AP, NOTCH1, NOTCH2, NPTN
8. NSF, NUMB, NUMBL, OCLN, OSBPL3, OSBPL6, PACS1, PACSIN2, PAG1, PAK2, PAK4, PAK6, PALLD, PALM, PALM2AKAP2, PALS1, PALS2, PARD3, PARD3B, PARD6G, PATJ, PCDH19, PCDH7, PCDH9, PCNX1, PCNX3, PDE8A, PDLIM1, PDLIM5, PEAK1, PHACTR2, PHACTR4, PHLDB1, PHLDB2, PHLDB3, PHLPP1, PI4KA, PICALM, PIK3CA, PIK3CB, PIK3R2, PIP5K1A, PKN1, PKN2, PKN3, PKP2, PKP4, PLCB1, PLCH1, PLCL2
9. PLEKHA1, PLEKHA5, PLEKHA6, PLEKHA7, PLEKHH2, PLEKHO2, PLPP3, PLS1, PLXNA1, PLXNA2, PODXL, PPFIA1, PPFIBP1, PPP1R12A, PPP1R13B, PPP1R16B, PPP1R18, PPP1R9A, PPP1R9B, PRAG1, PROSER2, PRR5, PSD3, PTK2, PTK7, PTPN12, PTPN13, PTPN14, PTPRF, PTPRG, RAB23, RAF1, RAI14, RALBP1, RANBP9, RAP1A, RAP1GDS1, RAPGEF6, RAPH1, RASA3, RASAL2, RASSF7, RASSF8, RELL1, RFTN1, RHBDF2, RICTOR, RNF214, ROBO2, ROCK1
10. ROCK2, ROR1, ROR2, RP2, RPS6KA1, RPS6KA3, RTKN, RTKN2, SBF1, SCARB1, SCIN, SCRIB, SDK1, SDK2, SEMA4D, SEMA6A, SEMA6D, SEPTIN10, SEPTIN11, SEPTIN2, SEPTIN5, SEPTIN6, SEPTIN7, SEPTIN9, SH2B2, SH3BP4, SH3RF1, SHB, SHISA2, SHOC2, SHROOM1, SHROOM3, SHTN1, SIPA1L3, SIRPA, SLC12A2, SLC12A7, SLC16A1, SLC19A1, SLC1A3, SLC1A4, SLC1A5, SLC22A5, SLC26A2, SLC26A6, SLC29A1, SLC2A1, SLC30A1, SLC38A1, SLC38A2
11. SLC39A10, SLC39A14, SLC39A6, SLC3A2, SLC4A4, SLC4A7, SLC5A3, SLC6A15, SLC6A6, SLC6A8, SLC6A9, SLC7A1, SLC7A11, SLC7A2, SLC7A5, SLC7A6, SLCO3A1, SLCO4A1, SLK, SNAP23, SNTB1, SNTB2, SNX9, SORBS1, SORBS2, SOWAHC, SPECC1, SPRED2, SPRY2, SPTAN1, SPTBN1, SPTBN2, SRC, SRCIN1, SRGAP2, STEAP3, STK10, STON2, STXBP3, STXBP5, SVIL, SWAP70, SYDE1, TANC1, TAOK3, TBC1D10A, TBC1D10B, TBC1D8, TCF7L2, TIAM1
12. TIAM2, TJP1, TJP2, TMEM222, TMEM237, TMEM51, TMOD3, TNIK, TNKS1BP1, TNS3, TP53BP2, TRIM9, TRPM4, TULP3, UACA, UNC13B, UNC5B, USP31, USP54, USP6NL, UTP23, UTRN, VAMP2, VAMP3, VANGL1, VANGL2, VASP, WASF2, WASL, WDR20, WDR6, WIPF2, WWC1, XPR1, YES1, ZDHHC5, ZDHHC8, ZYX